Ortholog: voltage-gated sodium channel type II beta
KEGG ortholog K04846
Symbol: SCN2B

Pathways:
Cadherin signaling (map04519)

Diseases:
Atrial fibrillation (H00731)

Functional classification:
KEGG Orthology (KO) > Brite Hierarchies > Protein families: signaling and cellular processes > Ion channels
Ion channels > Voltage-gated cation channels > Sodium channel, voltage-gated (Nav)

Genes in model organisms:
Homo sapiens (human): SCN2B
Mus musculus (house mouse): Scn2b
Rattus norvegicus (rat): Scn2b
Danio rerio (zebrafish): scn2b

Cross-references:
GO: 0005248
TC: 8.A.17.2.1

References:
Kim DY et al. Presenilin/gamma-secretase-mediated cleavage of the voltage-gated sodium channel beta2-subunit regulates cell adhesion and migration. J Biol Chem 280:23251-61 (2005) doi:10.1074/jbc.M412938200
